ascorbigen (cpd26648) in ModelSEED biochemistry

formula C15H15NO6, charge 0, mass 305.0; SMILES O=C1O[C@@H]2[C@@H](O)CO[C@]2(O)C1(O)Cc1c[nH]c2ccccc12; InChIKey OMSJCIOTCFHSIT-KNUOEEMSSA-N

Synonyms: indol-3-ylmethyl-ascorbate

MetaCyc CPDQT-426

Formed in:
- L-Ascorbate + H+ + indole-3-carbinol => H2O + ascorbigen (rxn27082)
- L-Ascorbate + 2 H+ + indole-3-carbinonium ion => ascorbigen (rxn46016)
Consumed in:
- Thiocyanate + ascorbigen => L-Ascorbate + indol-3-ylmethylisothiocyanate (rxn22530)